Pathway figure: Pathway of Moco Biosynthesis in Plants.The proposed starting compound GTP, the intermediates precursor Z, and the metal binding MPT as well as the end product Moco are shown
Paper: The Molybdenum Cofactor Biosynthetic Protein Cnx1 Complements Molybdate-Repairable Mutants, Transfers Molybdenum to the Metal Binding Pterin, and Is Associated with the Cytoskeleton. Günter Schwarz, et al. Plant Cell. 2000 Dec;12(12):2455-2471. PMC102230, F1

Caption: Pathway of Moco Biosynthesis in Plants.The proposed starting compound GTP, the intermediates precursor Z, and the metal binding MPT as well as the end product Moco are shown. Cnx2 and Cnx3 () are involved in opening the pyrazine ring of guanine in a cyclohydrolase-like reaction (), forming the sulfur-free precursor Z (). In the second step, sulfur has to be introduced to form the dithiolene group. This step is catalyzed by MPT synthase, a complex of Cnx6 and Cnx7 (; R.R. Mendel, unpublished result) that is resulfurated by the sulfurase Cnx5 (). Finally, Mo is activated and incorporated into MPT by the activity of Cnx1 ().
